Curated chemical-gene interactions, Comparative Toxicogenomics Database
Organism: Homo sapiens

The compound results in decreased expression of protein:
- BIRC5, CCND1, CCNE1 (PMID 22450442)

The compound results in increased expression of protein:
- SERPINE1 (PMID 22450442)

Interactions in context:
- the compound results in increased activity of and results in increased cleavage of CASP3 protein (PMID 22450442)
- the compound results in increased activity of and results in increased cleavage of CASP8 protein (PMID 22450442)

Compound: pycnidione (MeSH C572726)
